HNuRF
Type: complex
Organism: Homo sapiens
Identifier: SIGNOR-C448
Members: SMARCA1, RBBP4, BPTF, RBBP7

Curated causal relations that act on it:
1. BPTF (Nucleosome-remodeling factor subunit BPTF) is a component of HNuRF (complex).
  Evidence (PMID 14609955; Homo sapiens, HEK-293 cell): hNURF is a chromatin remodeler. Here, we describe the purification of the first human SNF2L complex. The subunit composition suggests that it represents the human ortholog of the dNURF complex. In this regard, the hNURF complex also contains BPTF and RbAP46/48. Surprisingly, hNURF does not contain the inorganic pyrophosphatase protein NURF38. Nonetheless, the biochemical activity of hNURF is similar as it displayed predominantly nucleosome-stimulated ATPase activity, as well as potent chromatin-remodeling activity on oligonucleosomal arrays.
2. RBBP4 (Histone-binding protein RBBP4) is a component of HNuRF (complex).
  Evidence (PMID 14609955; Homo sapiens, HEK-293 cell): hNURF is a chromatin remodeler. Here, we describe the purification of the first human SNF2L complex. The subunit composition suggests that it represents the human ortholog of the dNURF complex. In this regard, the hNURF complex also contains BPTF and RbAP46/48. Surprisingly, hNURF does not contain the inorganic pyrophosphatase protein NURF38. Nonetheless, the biochemical activity of hNURF is similar as it displayed predominantly nucleosome-stimulated ATPase activity, as well as potent chromatin-remodeling activity on oligonucleosomal arrays.
3. RBBP7 (Histone-binding protein RBBP7) is a component of HNuRF (complex).
  Evidence (PMID 14609955; Homo sapiens, HEK-293 cell): hNURF is a chromatin remodeler. Here, we describe the purification of the first human SNF2L complex. The subunit composition suggests that it represents the human ortholog of the dNURF complex. In this regard, the hNURF complex also contains BPTF and RbAP46/48. Surprisingly, hNURF does not contain the inorganic pyrophosphatase protein NURF38. Nonetheless, the biochemical activity of hNURF is similar as it displayed predominantly nucleosome-stimulated ATPase activity, as well as potent chromatin-remodeling activity on oligonucleosomal arrays.
4. SMARCA1 (SWI/SNF-related matrix-associated actin-dependent regulator of chromatin subfamily A member 1) is a component of HNuRF (complex).
  Evidence (PMID 14609955; Homo sapiens, HEK-293 cell): hNURF is a chromatin remodeler. Here, we describe the purification of the first human SNF2L complex. The subunit composition suggests that it represents the human ortholog of the dNURF complex. In this regard, the hNURF complex also contains BPTF and RbAP46/48. Surprisingly, hNURF does not contain the inorganic pyrophosphatase protein NURF38. Nonetheless, the biochemical activity of hNURF is similar as it displayed predominantly nucleosome-stimulated ATPase activity, as well as potent chromatin-remodeling activity on oligonucleosomal arrays.